BI-2852
Homo sapiens, Comparative Toxicogenomics Database, MeSH C000726313

BI-2852 results in decreased phosphorylation of protein:
- AKT1, MAPK1, MAPK3 (PMID 31332011)

BI-2852 binds to protein:
- HRAS, KRAS, NRAS (PMID 31332011)

BI-2852 results in decreased activity of protein:
- PIK3CA, RAF1, SOS1 (PMID 31332011)

Interactions in context:
- BI-2852 inhibits the reaction [KRAS protein modified form binds to PIK3CA protein] (PMID 31332011)
- BI-2852 inhibits the reaction [KRAS protein modified form binds to RAF1 protein] (PMID 31332011)
- BI-2852 inhibits the reaction [KRAS protein modified form binds to SOS1 protein] (PMID 31332011)

Effects on cell and tissue processes:
- BI-2852 results in decreased cell population proliferation, in Lung, Cell Line, Tumor (PMID 31332011)
